SEED subsystem: Glutamine, Glutamate, Aspartate and Asparagine Biosynthesis

===Glutamate synthase =================
Glutamate synthase (GltS) is one of the key enzymes in the nitrogen assimilation pathway, and it is widely distributed among all organisms. In Bacteria, the L-glutamate produced not only is the precursor of other amino acids, but is also involved in osmoregulation. Outside the Archaea, three different classes of GltS have been described: a bacterial form (NADPH-GltS), an Fd-dependent form in cyanobacteria and plants (Fd-GltS), and a pyridine-linked form in both photosynthetic and nonphotosynthetic eukaryotes (NADH-GltS).
In most bacteria, NADPH-GltS is composed of a large subunit (the gltB gene) and a small subunit (encoded by the gltD gene). In eukaryotes, glutamate synthase displays a single-subunit structure, corresponding either to the large bacterial subunit or to both the small and the large bacterial subunits.

---gltBDF operon:------------

The gltBDF operon, encoding glutamate synthase, was originally identified as a member of the Lrp regulon through a two-dimensional electrophoretic analysis of polypeptides from isogenic strains containing or lacking a functional Lrp protein(ref.4).
========Variant codes:===================

1.1 - Glutamate biosynthesis
1.2 - Aspartate biosynthesis - AspA or AspC
1.3 - Asparagine biosynthesis
1.4 - Glutamine biosynthesis - *GlnS
1.1234 - Glutamine, Glutamate, Aspartate and Asparagine Biosynthesis

Literature:
Glutamate synthase: structural, mechanistic and regulatory properties, and role in the amino acid metabolism. Suzuki A Photosynthesis research 2005, PMID 16143852
Phylogenetic analyses of two "archaeal" genes in thermotoga maritima reveal multiple transfers between archaea and bacteria. Nesbo CL Molecular biology and evolution 2001 Mar, PMID 11230537
Glutamate synthase: a complex iron-sulfur flavoprotein. Vanoni MA Cellular and molecular life sciences : CMLS 1999 Apr, PMID 10357231